CAGSSS syndrome
KEGG disease H02232
Also called: Cataracts, growth hormone deficiency, sensory neuropathy, sensorineural hearing loss, and skeletal dysplasia
Category: Congenital malformation

Cataracts, growth hormone deficiency, sensory neuropathy, sensorineural hearing loss, and skeletal dysplasia (CAGSSS) is a very rare autosomal recessive disorder. It has been reported that mutations in IARS2 are associated with this disease. IARS2 encodes the mitochondrial isoleucine-tRNA synthetase.

Genes
IARS2 (isoleucyl-tRNA synthetase 2, mitochondrial)

Pathways
Aminoacyl-tRNA biosynthesis (hsa00970)

Classification
Human diseases in ICD-11 classification > 20 Developmental anomalies > Multiple developmental anomalies or syndromes > LD2F  Syndromes with multiple structural anomalies, without predominant body system involvement

Cross-references
ICD-11: LD2F.1Y
OMIM: 616007

References
Moosa S et al. Confirmation of CAGSSS syndrome as a distinct entity in a Danish patient with a novel homozygous mutation in IARS2. Am J Med Genet A 173:1102-1108 (2017) doi:10.1002/ajmg.a.38116
Samuels ME et al. Response to: does IARS2 deficiency cause an intrinsic disorder of bone development (skeletal dysplasia) or are the reported skeletal changes secondary to growth hormone deficiency and neuromuscular involvement? Hum Mutat 36:389 (2015) doi:10.1002/humu.22752
